# LEF1 (lymphoid enhancer binding factor 1)

Organism: Homo sapiens
Source: TRRUST v2
Content: regulatory links found by sentence-based text mining and checked by hand

Activated targets (7):
- OCA2 (OCA2 melanosomal transmembrane protein): PMID 22234890
- MYCBP (MYC binding protein): PMID 15979100
- ELANE (elastase, neutrophil expressed): PMID 14594802, 19620402
- MITF (melanocyte inducing transcription factor): PMID 12048204
- CLDN2 (claudin 2): PMID 14751232
- MMP7 (matrix metallopeptidase 7): PMID 11158322, 22686279
- NRCAM (neuronal cell adhesion molecule): PMID 12183361

Repressed targets (3):
- DSG4 (desmoglein 4): PMID 19683850
- CD1D (CD1d molecule): PMID 20363964, 15100293
- CYLD (CYLD lysine 63 deubiquitinase): PMID 22157808, 24577083

Targets, direction not stated (19):
- AR (androgen receptor): PMID 19351848
- BIRC5 (baculoviral IAP repeat containing 5): PMID 19620402
- CCL7 (C-C motif chemokine ligand 7): PMID 11118053
- CCND1 (cyclin D1): PMID 10318916, 19620402
- CEBPA (CCAAT enhancer binding protein alpha): PMID 19620402
- CHGA (chromogranin A): PMID 21551321
- CTLA4 (cytotoxic T-lymphocyte associated protein 4): PMID 16297665
- CTNNB1 (catenin beta 1): PMID 11326276
- EDA (ectodysplasin A): PMID 12039047
- ESR1 (estrogen receptor 1): PMID 18794125
- HERC2 (HECT and RLD domain containing E3 ubiquitin protein ligase 2): PMID 22234890
- MYC (MYC proto-oncogene, bHLH transcription factor): PMID 19620402
- NT5E (5'-nucleotidase ecto): PMID 10428853
- PRL (prolactin): PMID 17240357
- RAG2 (recombination activating 2): PMID 12244173
- SKP2 (S-phase kinase associated protein 2): PMID 19174556
- SNAI2 (snail family transcriptional repressor 2): PMID 20128911
- TCF3 (transcription factor 3): PMID 8479911
- TCF4 (transcription factor 4): PMID 19174556
